beta-Acetylgalactosaminides (cpd28380) in ModelSEED biochemistry

formula C8H14NO6R, charge 0; SMILES *OC1O[C@H](CO)[C@H](O)[C@H](O)[C@H]1NC(C)=O

Synonyms: an N-acetyl-beta-D-galactosaminide

MetaCyc beta-Acetylgalactosaminides

Consumed in:
- H2O + beta-Acetylgalactosaminides <=> N-acetyl-D-galactosamine + RH (rxn17971, EC 3.2.1.53)
- H2O + beta-Acetylgalactosaminides <=> Alcohol + N-acetyl-D-galactosamine (rxn42067, EC 3.2.1.53)